The human hyperuricemia metabolic pathway
Two-stage flux balance analysis of metabolic networks for drug target identification. Zhenping Li, et al. BMC Syst Biol. 2011;5(Suppl 1):S11-S11. PMC3121111, F3

The human hyperuricemia metabolic pathway. Only the chemical transformations of main metabolites are shown here. The corresponding detailed reactions can be found in Additional file . In this figure, metabolites are represented by small circles. Reactions are the directed edges. Enzymes catalyzing reactions are represented by rectangles and put on the corresponding edges.

Automatic matches of the figure's words to Homo sapiens gene names (unchecked): EMP2, NT5C2, IMPA1, BRAP, APRT, MFAP1
